H3C13 (Homo sapiens): relations recorded in Comparative Toxicogenomics Database
Gene-to-gene relations here were derived automatically, often by joining two papers through a shared chemical. They need not mean that one gene acts on the other.

H3C13 is affected by 2,2',4,4'-Tetrabromodiphenyl ether [PMID 31173147]; 2-palmitoylglycerol [PMID 37199045]; Licochalcone B [PMID 33647349]; N(alpha)-methyl-L-tryptophan [PMID 31054353]; N-Nitrosopyrrolidine [PMID 32234424]; Resveratrol [PMID 23137833]; S-(1,2-dichlorovinyl)-L-cysteine [PMID 35811015]; aflatoxin B1 [PMID 27153756]; aminoglutethimide [PMID 26102013]; aristolochic acid A [PMID 33212167]; cadmium atom [PMID 24376830]; caffeine [PMID 35688186]; chromium(6+) [PMID 27793765]; cisplatin [PMID 27392435]; copper(II) sulfate [PMID 19549813]; dexamethasone [PMID 23137833]; dioxygen [PMID 26516004]; iron dichloride [PMID 35984750]; lucanthone [PMID 21148553]; methylisothiazolinone [PMID 31629900]; sodium arsenite [PMID 33939924].
H3C13 is in a complex with CAPRIN1.